2-Imino-3-(7-chloroindol-3-yl)propanoate
KEGG compound C19688
Also called: 7-Chlorodehydrotryptophan

[Properties]
- Formula: C11H9ClN2O2
- Exact mass: 236.0353
- Mol weight: 236.65

[Reactions]
- 7-Chloro-L-tryptophan + Oxygen <=> 2-Imino-3-(7-chloroindol-3-yl)propanoate + Hydrogen peroxide (R09560, EC 1.4.3.23)
- 4 2-Imino-3-(7-chloroindol-3-yl)propanoate + Oxygen <=> 2 3,4-Bis(7-chloroindol-3-yl)pyrrole-2,5-dicarboxylate + 2 Ammonia + 2 H2O (R09566, EC 1.21.98.2)

[Pathways]
- Staurosporine biosynthesis (map00404)
- Metabolic pathways (map01100)
- Biosynthesis of secondary metabolites (map01110)

[Modules]
- Rebeccamycin biosynthesis, tryptophan => rebeccamycin (M00789)

[Cross-references]
- PubChem: 135626156
